Organism: Homo sapiens

Steps:

(1) Formation of UPF1:eRF3 complex on mRNA with a premature termination codon and no Exon Junction Complex
Nonsense-mediated decay of an mRNA can be triggered even if the termination codon does not precede an exon junction (Buhler et al. 2006, Eberle et al. 2008, Silva et al. 2008, Singh et al. 2008, Ivanov et al. 2008). UPF1 and PABP seem to modulate the efficiency of translation termination and PABP in the proximity of a termination codon prevents NMD likely by outcompeting UPF1 for interaction with eRF3 (Singh et al. 2008, Ivanov et al. 2008, Silva et al. 2008). Factors in the competition may be the length and secondary structure of the 3' UTR (Buhler et al. 2006, Eberle et al. 2008). UPF1 preferentially binds some but not all longer UTRs (Hogg and Goff 2010).
Interaction of eRF3 with PABP stimulates ribosome dissociation and initiation of a new round of translation on the mRNA. Interaction of eRF3 with UPF1 appears to promote nonsense-mediated decay. It is possible but not yet demonstrated that all components of the SURF complex (SMG1, UPF1, eRF1, eRF3) are assembled on an mRNA without an exon junction complex and that UPF1 is phosphorylated by SMG1.
Equation: UPF1 + Translated mRNA Complex with Premature Termination Codon Not Preceding Exon Junction -> UPF1:eRF3 Complex on Translated mRNA
Takes place in: cytosol
Where:
  Translated mRNA Complex with Premature Termination Codon Not Preceding Exon Junction = complex of 80S ribosome, mRNA Complex with a Premature Termination Codon Not Preceding an Exon Junction, eRF3:GDP, ETF1, transfer RNA
  80S ribosome = complex of 60S ribosomal complex, 40S ribosomal complex
  60S ribosomal complex = complex of RPL29, RPL10A, RPL38, RPL27, RPL23, 5S rRNA (V00589), RPL37, RPL8, RPL34, RPL7, 28S rRNA (M11167), 5.8S rRNA (J01866), RPL3,RPL3L, RPL12, RPL18A, RPL17, RPL14, RPL19, RPL31, RPL24, RPL10,RPL10L, RPL35A, RPL11, RPL9, RPL21, RPL7A, RPL36, RPL6, RPL27A(2-148), RPL32, RPLP1, RPL26,RPL26L1, RPL13A, RPL36A,RPL36AL, RPL23A, RPL5, RPL28, RPL40 (UBA52), RPL18, RPL35, RPL15, RPL37A, RPL4, RPL22,RPL22L1, RPL13, RPL30, RPL41, RPLP0, RPLP2, RPL39,RPL39L
  RPL3,RPL3L = any of RPL3, RPL3L
  RPL10,RPL10L = any of RPL10, RPL10L
  RPL26,RPL26L1 = any of RPL26, RPL26L1
  RPL36A,RPL36AL = any of RPL36A, RPL36AL
  RPL22,RPL22L1 = any of RPL22, RPL22L1
  RPL39,RPL39L = any of RPL39, RPL39L
  40S ribosomal complex = complex of RPS13, RPS14, RPS7, RPS3, RPS20, RPS29, RPS18, RPS26, RPS19, RPS8, RPS12, RPS27A(77-156), RPS15A, RPS21, RPS28, FAU, RPS24, RPS6, RPS25, RPS4X,RPS4Y1,RPS4Y2, RPS9, RPS23, RPS5, RPS17, RPS16, RPS3A, RPS27,RPS27L, 18S rRNA (X03205), RPS15, RPSA, RPS11, RPS10, RPS2(1-293)
  RPS4X,RPS4Y1,RPS4Y2 = any of RPS4X, RPS4Y1, RPS4Y2
  RPS27,RPS27L = any of RPS27, RPS27L
  mRNA Complex with a Premature Termination Codon Not Preceding an Exon Junction = complex of PABPC1, Cap Binding Complex (CBC), EIF4G1, mRNA with premature termination codon not preceding exon junction
  Cap Binding Complex (CBC) = complex of NCBP1, NCBP2
  eRF3:GDP = complex of eRF3, GDP
  eRF3 = any of GSPT1, GSPT2
  UPF1:eRF3 Complex on Translated mRNA = complex of UPF1, Translated mRNA Complex with Premature Termination Codon Not Preceding Exon Junction
PMID: 18256688, 18230761, 18447580, 16622410, 18447585, 21029861

Members (100): EIF4G1, ETF1, FAU, GSPT1, GSPT2, J01866, M11167, NCBP1, NCBP2, PABPC1, RPL10, RPL10A, RPL10L, RPL11, RPL12, RPL13, RPL13A, RPL14, RPL15, RPL17, RPL18, RPL18A, RPL19, RPL21, RPL22, RPL22L1, RPL23, RPL23A, RPL24, RPL26, RPL26L1, RPL27, RPL27A, RPL28, RPL29, RPL3, RPL30, RPL31, RPL32, RPL34, RPL35, RPL35A, RPL36, RPL36A, RPL36AL, RPL37, RPL37A, RPL38, RPL39, RPL39L, RPL3L, RPL4, RPL41, RPL5, RPL6, RPL7, RPL7A, RPL8, RPL9, RPLP0, RPLP1, RPLP2, RPS10, RPS11, RPS12, RPS13, RPS14, RPS15, RPS15A, RPS16, RPS17, RPS18, RPS19, RPS2, RPS20, RPS21, RPS23, RPS24, RPS25, RPS26, RPS27, RPS27A, RPS27L, RPS28, RPS29, RPS3, RPS3A, RPS4X, RPS4Y1, RPS4Y2, RPS5, RPS6, RPS7, RPS8, RPS9, RPSA, UBA52, UPF1, V00589, X03205

These steps make up the pathway: Nonsense Mediated Decay (NMD) independent of the Exon Junction Complex (EJC)
Reactome R-HSA-975956

Part of: Nonsense-Mediated Decay (NMD)

Nonsense-mediated decay has been observed with mRNAs that do not have an exon junction complex (EJC) downstream of the termination codon (reviewed in Isken and Maquat 2007, Chang et al. 2007, Behm-Ansmant et al. 2007, Rebbapragada and Lykke-Andersen 2009, Nicholson et al. 2010). In these cases the trigger is unknown but a correlation with the length of the 3' UTR has sometimes been seen. The current model posits a competition between PABP and UPF1 for access to eRF3 at the terminating ribosome (Ivanov et al. 2008, Singh et al. 2008, reviewed in Bhuvanagiri et al. 2010). Abnormally long 3' UTRs may prevent PABP from efficiently interacting with eRF3 and allow UPF1 to bind eRF3 instead. Long UTRs with hairpin loops may bring PABP closer to eRF3 and help evade NMD (Eberle et al. 2008).
The pathway of degradation taken during EJC-independent NMD has not been elucidated. It is thought that phosphorylation of UPF1 by SMG1 and recruitment of SMG6 or SMG5 and SMG7 are involved, as with EJC-enhanced NMD, but this has not yet been shown.
PMID: 18256688, 17671086, 18447580, 19359157, 17352659, 18447585, 20795950, 19859661, 17531985